# L-Asparagine
Organism: Mus musculus

Receptors in cell-cell communication lists:
1. Slc1a5 (Neutral amino acid transporter B(0)): listed by MEBOCOST; metabolite transporter; PMID 33420487
2. Slc43a1 (Large neutral amino acids transporter small subunit 3): listed by MEBOCOST; metabolite transporter